MNXR137605: nitrite Reductase (Ubiquinole-8, periplasm)

Reaction: nitrite + 3 ubiquinol-8 + 2 H(+) = 3 ubiquinone-8 + NH4(+) + 2 H2O
Mass and charge balanced.
Compounds:
- nitrite (MNXM107; chebi:16301), NO2, charge -1, SMILES O=N[O-]
- ubiquinol-8 (MNXM191; chebi:61682), C49H76O4, charge 0, SMILES COC1=C(O)C(C)=C(C/C=C(\C)CC/C=C(\C)CC/C=C(\C)CC/C=C(\C)CC/C=C(\C)CC/C=C(\C)CC/C=C(\C)CCC=C(C)C)C(O)=C1OC
- H(+) (MNXM1; mnx:PROTON), H, charge 1, SMILES [H+]
- ubiquinone-8 (MNXM1368798; chebi:61683), C49H74O4, charge 0, SMILES COC1=C(OC)C(=O)C(C/C=C(\C)CC/C=C(\C)CC/C=C(\C)CC/C=C(\C)CC/C=C(\C)CC/C=C(\C)CC/C=C(\C)CCC=C(C)C)=C(C)C1=O
- NH4(+) (MNXM729302; chebi:28938), H4N, charge 1, SMILES [H][N+]([H])([H])[H]
- H2O (WATER; mnx:WATER), H2O, charge 0, SMILES [H]O[H]

The same reaction in each source database:
- ModelSEED rxn13647 (nitrite Reductase (Ubiquinole-8, periplasm); NTRIR3pp; nitrite Reductase (Ubiquinole-8)): H+ + Nitrite + 3 Ubiquinol-8 = 2 H2O + NH3 + 3 Ubiquinone-8
